Compound: Quillaic acid 3-O-beta-D-glucuronide
KEGG compound C22652
Also called: Quillaic acid 3-O-beta-D-GlcA

Properties:
  Formula: C36H54O11
  Exact mass: 662.3666
  Mol weight: 662.81

Reactions:
  Quillaic acid <=> Quillaic acid 3-O-beta-D-glucuronide (R13151)
  Quillaic acid 3-O-beta-D-glucuronide + UDP-alpha-D-galactose <=> Quillaic acid 3-O-beta-D-galactosyl-1,2-beta-D-glucuronide + UDP (R13152, EC 2.4.1.-)

Pathways:
  Biosynthesis of various plant secondary metabolites (map00999)
  Metabolic pathways (map01100)
  Biosynthesis of secondary metabolites (map01110)

Modules:
  QS-7 biosynthesis, 2,3-epoxysqualene => QS-7 (M00971)

Cross-references:
  PubChem: 497620011
